Current Strategies for Elimination of HIV-1 Latent Reservoirs Using Chemical Compounds Targeting Host and Viral Factors
Current Strategies for Elimination of HIV-1 Latent Reservoirs Using Chemical Compounds Targeting Host and Viral Factors. Maxime J. Jean, et al. AIDS Res Hum Retroviruses. 2019 Jan 1;35(1):1-24. PMC6343200, F5

Latency-reversing agents of the “shock and kill” approach. (A) The “shock and kill” approach consists of using small compounds known as LRAs (shown above in blue and red) to activate latent provirus in cART-treated patients to facilitate reservoirs clearance by viral cytopathic effects or HIV-specific cytotoxic T cell response in in conjunction with cART to protect uninfected cell from de novo infection. (B) Multiple classes of LRAs have been described: (1) HDAC inhibitors (HDACis) target HDACs to increase histone acetylation at 5′ LTR; (2) HMTis inhibit HMTs and lead to decreased methylation; (3) protein kinase C agonists (PKCas) utilize the PKC pathway to lead to NF-κB-dependent HIV-1 transcription; (4) bromodomain extra-terminal motif inhibitors that block the interaction between BRD4 and P-TEFb or induce P-TEFb release from 7SK snRNP to increase its recruitment at the 5′ LTR. Other LRAs include dilsufram (possibly acting via Akt/IP3 pathway), DNMTis, and cytokines such as IL7, TNFα, IL15 and TLR agonist 3,4 and 7 (not shown). DNMTis, DNMT inhibitors; HMTis, HMT inhibitors; IL, interleukin; LRAs, latency-reversing agents; TNFα, tumor necrosis alpha.

Possible Homo sapiens genes, matched automatically to the figure's text: CD4, RELA, MEPCE, CDK9, BRD4, EZH2, SUV39H1, SP1, L3MBTL1, SMYD2, LARP7, EHMT2
